Ortholog: ribosome biogenesis protein UTP30
KEGG ortholog K14775
Symbol: UTP30, RSL1D1

Functional classification:
- KEGG Orthology (KO) > Brite Hierarchies > Protein families: genetic information processing > Ribosome biogenesis
- Ribosome biogenesis > Eukaryotic type > 90S particles > U3 small nucleolar RNA-associated proteins

Genes in model organisms:
- Homo sapiens (human): RSL1D1
- Mus musculus (house mouse): Rsl1d1
- Drosophila melanogaster (fruit fly): CG13096
- Saccharomyces cerevisiae (budding yeast): UTP30
- Arabidopsis thaliana (thale cress): AT1G06380, AT2G42650, AT3G58660
- Rattus norvegicus (rat): Rsl1d1
- Danio rerio (zebrafish): rsl1d1
- Schizosaccharomyces pombe (fission yeast): SPOM_SPAC8F11.04
- Oryza sativa japonica (Japanese rice): 4336302, 4339582

References:
- Wade CH et al. The budding yeast rRNA and ribosome biosynthesis (RRB) regulon contains over 200 genes. Yeast 23:293-306 (2006) doi:10.1002/yea.1353
- Meng L et al. Multiple controls regulate nucleostemin partitioning between nucleolus and nucleoplasm. J Cell Sci 119:5124-36 (2006) doi:10.1242/jcs.03292
